MSG5 (SGD:S000004998)
GO-CAM causal activity model. Organism: Saccharomyces cerevisiae S288C.

Annotated activities:
- MSG5 acts in regulation of fungal-type cell wall organization [mutant phenotype: PMID 14703512]
Other statements:
- MSG5 (located in cytoplasm) [direct assay: PMID 17963515]
- MSG5 (located in nucleus) [direct assay: PMID 17963515]